Subunit: SUMO2
Organism: Homo sapiens

Complexes listed under this subunit:
- SUMO2, TDG [PDB; PDB:2d07]
- SUMO2, UIMC1 [PDB; PDB:2n9e]
- SUMO2, USPL1 [PDB; PDB:7zjv]
- SUMO2, ATF7IP [PDB; PDB:2rpq]
- RANGAP1, SUMO2, SENP2 [PDB; PDB:2io3]
- SUMO2, SENP1 [PDB; PDB:2ckh, PDB:2iyd]
- SUMO2, SENP2 [PDB; PDB:3zo5, PDB:2io0]
- HT_SC_Cluster260: ISG15, SUMO2, ATPAF2 [Compleat]
- RANGAP1 x2, SUMO2 x2, UBE2I x2, ZNF451 [PDB; PDB:5d2m]
- RANGAP1, RANBP2, SUMO2, UBE2I [PDB; PDB:3uin, PDB:3uio]
- HT_DM_Cluster275: CTRL, SUMO3, UBE2G2, SUMO2, SUMO1, SUMO4 [Compleat; PMID 22036573]